MNXR176027: RXN-11410.c

Reaction: Hydrogen oxide + dGTP = 8-Oxo-dGTP
Not balanced or not checked.
Compounds:
- Hydrogen oxide (MNXM1108316; seedM:cpd17154), HO, charge 0, SMILES [H]O
- dGTP (MNXM344; chebi:61429), C10H12N5O13P3, charge -4, SMILES NC1=NC2=C(N=CN2[C@H]2C[C@H](O)[C@@H](COP(=O)([O-])OP(=O)([O-])OP(=O)([O-])[O-])O2)C(=O)N1
- 8-Oxo-dGTP (MNXM1363617; seedM:cpd21206), C10H12N5O14P3, charge -4, SMILES NC1=NC(=O)C2=C(N1)N([C@H]1C[C@H](O)[C@@H](COP(=O)([O-])OP(=O)([O-])OP(=O)([O-])O)O1)C(=O)[N-]2

The same reaction in each source database:
- ModelSEED rxn21791 (RXN-11410.c): dGTP + Hydrogen oxide = 2 H+ + 8-oxo-7,8-dihydro-2'-dGTP
